Regulon: T-box(Phe) regulon
Species: Staphylococcus saprophyticus subsp. saprophyticus ATCC 15305
Database: RegPrecise 3
Biological process: Amino acid metabolism
Effector: Phe-tRNA
Regulator family: RF00230
Regulog: T-box(Phe) - Staphylococcaceae
Regulator type: RNA regulatory element
Size: 2 genes in 1 operons
Method: comparative genomics reconstruction; positions are relative to the first gene's start codon

Regulated operons:
Operon pheS-pheT
  Element: ATATGAACCCATAAA... at -288 (score 73.2)
  pheS (SSP1657): Phenylalanyl-tRNA synthetase alpha chain (EC 6.1.1.20)
  pheT (SSP1656): Phenylalanyl-tRNA synthetase beta chain (EC 6.1.1.20)
